Protein: Pdlim2 (PDZ and LIM domain 2)
Species: Mus musculus
Database: PhosphoSitePlus regulatory sites
Protein type: Cell adhesion; UBIQUITIN LIGASE; Ubiquitin ligase
UniProt: Q8R1G6

Modified sites with a known effect (1):
- S137 phosphorylation: PRPCSPFsTPPPTSP | function: ubiquitination; enzymatic activity, induced | note: PDLIM2 is STAT1 ubiquitin E3 ligase | PMID 20889505
